bmp7a (ZFIN:ZDB-GENE-000208-25)
GO-CAM causal activity model. Organism: Danio rerio.

Annotated activities:
- bmp7a has identical protein binding; input bmp7a [physical interaction: PMID 19377468]
- bmp7a acts causally upstream of or within dorsal/ventral pattern formation [mutant phenotype: PMID 11969259]
- bmp7a acts causally upstream of or within locus ceruleus development [mutant phenotype: PMID 10595509]
- bmp7a acts causally upstream of or within post-anal tail morphogenesis [mutant phenotype: PMID 21610036]
- bmp7a acts causally upstream of or within protein-containing complex assembly [mutant phenotype: PMID 19377468]
- bmp7a acts causally upstream of or within heart looping [mutant phenotype: PMID 9334285]
- bmp7a acts causally upstream of or within determination of left/right symmetry [mutant phenotype: PMID 9334285]
- bmp7a acts causally upstream of or within determination of ventral identity [genetic interaction: PMID 16527746]
- bmp7a acts causally upstream of or within BMP signaling pathway (part of heart jogging) [mutant phenotype: PMID 9334285]
- bmp7a acts causally upstream of or within negative regulation of endodermal cell fate specification [genetic interaction: PMID 16672336]
- bmp7a acts causally upstream of or within embryonic heart tube morphogenesis [mutant phenotype: PMID 9334285]
- bmp7a acts causally upstream of or within BMP signaling pathway [mutant phenotype: PMID 19377468]
- bmp7a has protein heterodimerization activity [physical interaction: PMID 19377468]